# PsrA regulon

Organism: Vibrio splendidus LGP32
Source: RegPrecise 3
Regulator type: Transcription factor
Regulation mode: repressor
Size: 8 genes in 5 operons
Method: comparative genomics reconstruction; positions are relative to the first gene's start codon

Regulated operons:
Operon fadH
  Site: ATGTAAACGGTTGTTTGAAC at -72 (score 5.1)
  fadH (VS_0938): 2,4-dienoyl-CoA reductase [NADPH] (EC 1.3.1.34)
Operon fadB-fadA
  Site: TGTTAAACAATTGTTTAAAA at -147 (score 5.5)
  fadB (VS_0041): Enoyl-CoA hydratase (EC 4.2.1.17) / Delta(3)-cis-delta(2)-trans-enoyl-CoA isomerase (EC 5.3.3.8) / 3-hydroxyacyl-CoA dehydrogenase (EC 1.1.1.35) / 3-hydroxybutyryl-CoA epimerase (EC 5.1.2.3)
  fadA (VS_0040): 3-ketoacyl-CoA thiolase (EC 2.3.1.16) @ Acetyl-CoA acetyltransferase (EC 2.3.1.9)
Operon fadI-fadJ
  Site: ATTTAAACGCCTGTTTGATT at -78 (score 5.8)
  fadI (VS_0864): 3-ketoacyl-CoA thiolase (EC 2.3.1.16) @ Acetyl-CoA acetyltransferase (EC 2.3.1.9)
  fadJ (VS_0865): Enoyl-CoA hydratase (EC 4.2.1.17) / Delta(3)-cis-delta(2)-trans-enoyl-CoA isomerase (EC 5.3.3.8) / 3-hydroxyacyl-CoA dehydrogenase (EC 1.1.1.35) / 3-hydroxybutyryl-CoA epimerase (EC 5.1.2.3)
Operon psrA-fadE
  Site: TTTCAAACAGTTGTTTAATA at -23 (score 5.5)
  psrA (VS_1841): Predicted transcriptional regulator for fatty acid degradation PsrA, TetR family
  fadE (VS_1840): Acyl-CoA dehydrogenase, short-chain specific (EC 1.3.99.2)
Operon fadD
  Site: ATTTAAACAAGTGTTTGAGC at -112 (score 5.1)
  fadD (VS_2220): Long-chain-fatty-acid--CoA ligase (EC 6.2.1.3)

Biological process: Fatty acid degradation
Effector: Oleate
Regulator family: TetR
Regulator locus tag: VS_1841
Regulog: PsrA - Vibrionales
